MNXR202218: reaction in the MetaNetX namespace

Reaction: reduced [NADPH--hemoprotein reductase] (MNXM1090405) + O2 (MNXM735438) + 32-oxo-24,25-dihydrolanosterol (MNXM739722) = oxidized [NADPH--hemoprotein reductase] (MNXM1090406) + formate (MNXM39) + 4,4-dimethyl-8,14-cholestadien-3beta-ol (MNXM731211) + H2O (WATER)
Not balanced or not checked.
Compounds:
- reduced [NADPH--hemoprotein reductase] (MNXM1090405; rheaG:11964)
- O2 (MNXM735438; chebi:15379), O2, charge 0, SMILES O=O
- 32-oxo-24,25-dihydrolanosterol (MNXM739722; chebi:87060), C30H50O2, charge 0, SMILES CC(C)CCC[C@@H](C)[C@H]1CC[C@@]2(C=O)C3=C(CC[C@]12C)[C@@]1(C)CC[C@H](O)C(C)(C)[C@@H]1CC3
- oxidized [NADPH--hemoprotein reductase] (MNXM1090406; rheaG:11965)
- formate (MNXM39; chebi:15740), CHO2, charge -1, SMILES [H]C(=O)[O-]
- 4,4-dimethyl-8,14-cholestadien-3beta-ol (MNXM731211; chebi:78904), C29H48O, charge 0, SMILES CC(C)CCC[C@@H](C)[C@H]1CC=C2C3=C(CC[C@@]21C)[C@@]1(C)CC[C@H](O)C(C)(C)[C@@H]1CC3
- H2O (WATER; mnx:WATER), H2O, charge 0, SMILES [H]O[H]

The same reaction in each source database:
- Rhea 75083: 32-oxo-24,25-dihydrolanosterol + reduced [NADPH--hemoprotein reductase] + O2 = 4,4-dimethyl-8,14-cholestadien-3beta-ol + formate + oxidized [NADPH--hemoprotein reductase] + H2O + 2 H(+)
